# IPP complex
Type: complex
Organism: Homo sapiens
Identifier: SIGNOR-C380
Members: LIMS3, LIMS4, LIMS1, ILK, LIMS2, PARVA

Curated causal relations that act on it:
1. PXN (Paxillin) up-regulates the activity of IPP complex (complex) by relocalization.
  Evidence (PMID 16493410): Integrin-linked kinase (ILK), and isoforms of particularly interesting Cys-His-rich protein (PINCH) and parvin form the IPP complex (Fig. 2) in the cytoplasm, and this complex is recruited to focal adhesions through interactions with other factors, such as paxillin.
2. ILK (Scaffold protein ILK) is a component of IPP complex (complex).
  Evidence (PMID 16493410): Integrin-linked kinase (ILK), PINCH and parvin form a ternary complex (the IPP complex) that binds to ECM-ligated integrins. This complex regulates signalling pathways and connects the ECM with the actin cytoskeleton.
3. LIMS1 (LIM and senescent cell antigen-like-containing domain protein 1) is a component of IPP complex (complex).
  Evidence (PMID 16493410): Integrin-linked kinase (ILK), PINCH and parvin form a ternary complex (the IPP complex) that binds to ECM-ligated integrins. This complex regulates signalling pathways and connects the ECM with the actin cytoskeleton.
4. LIMS2 (LIM and senescent cell antigen-like-containing domain protein 2) is a component of IPP complex (complex).
  Evidence (PMID 16493410): Integrin-linked kinase (ILK), PINCH and parvin form a ternary complex (the IPP complex) that binds to ECM-ligated integrins. This complex regulates signalling pathways and connects the ECM with the actin cytoskeleton.
5. LIMS3 (LIM and senescent cell antigen-like-containing domain protein 3) is a component of IPP complex (complex).
  Evidence (PMID 16493410): Integrin-linked kinase (ILK), PINCH and parvin form a ternary complex (the IPP complex) that binds to ECM-ligated integrins. This complex regulates signalling pathways and connects the ECM with the actin cytoskeleton.
6. LIMS4 (LIM and senescent cell antigen-like-containing domain protein 4) is a component of IPP complex (complex).
  Evidence (PMID 16493410): Integrin-linked kinase (ILK), PINCH and parvin form a ternary complex (the IPP complex) that binds to ECM-ligated integrins. This complex regulates signalling pathways and connects the ECM with the actin cytoskeleton.
7. PARVA (Alpha-parvin) is a component of IPP complex (complex).
  Evidence (PMID 16493410): Integrin-linked kinase (ILK), PINCH and parvin form a ternary complex (the IPP complex) that binds to ECM-ligated integrins. This complex regulates signalling pathways and connects the ECM with the actin cytoskeleton.